Kinetic measurements of one enzymatic reaction
Rattus norvegicus: exo-alpha-sialidase (EC 3.2.1.18). Source: The purification and properties of a mammalian neuraminidase (sialidase) (PMID 4711815).
  - forward direction; tissue heart; pH 5, 37 °C; concentration(GT1) 0 to 0.0004 M, Km(GT1) 9.1e-05 M, Vmax 1.222e-07 mol s^-1 g^-1

Reaction: H2O + GT1 <-> N-Acetylneuraminate + GD1 (SABIO-RK)
MetaNetX Reaction: MNXR172231